MNXR114494: reaction in the MetaNetX namespace

Reaction: 4-hydroxy-3-methylbenzoic acid (MNXM37493) = 4-Hydroxyisophthalic acid (MNXM37537)
Not balanced or not checked.
Compounds:
- 4-hydroxy-3-methylbenzoic acid (MNXM37493; chebi:85239), C8H8O3, charge 0, SMILES CC1=CC(C(=O)O)=CC=C1O
- 4-Hydroxyisophthalic acid (MNXM37537; chebi:229985), C8H6O5, charge 0, SMILES O=C(O)C1=CC=C(O)C(C(=O)O)=C1

The same reaction in each source database:
- KEGG R11196: 4-Hydroxy-3-methylbenzoate <=> 4-Hydroxyisophthalate
